Automatic matches of the figure's words to Homo sapiens gene names (unchecked): MAVS, TRAF3, IRF3, TLR3, TLR7, TRAF6, EGFR, MYD88, IRF7, IRF1, TYK2, STAT2, IRF9
Automatic matches of the figure's words to Mus musculus gene names (unchecked): Mavs, Traf3, Irf3, Tlr3, Tlr7, Traf6, Egfr, Myd88, Irf7, Irf1, Tyk2, Stat2, Irf9

Caption: Schematic diagram of PEDV evading the host innate-immune signaling pathway. On the one hand, PEDV infection activates the host innate-immune signaling pathway. On the other hand, PEDV proteins exert inhibitory effects at different stages of the host innate immune response. Interaction of PEDV components with host proteins is indicated by dotted lines; downstream activation is indicated by black arrows; inhibition or degradation of target genes is indicated by red lines ending in dashes.
Paper: Porcine Epidemic Diarrhea Virus: An Updated Overview of Virus Epidemiology, Virulence Variation Patterns and Virus–Host Interactions. Yuanzhu Zhang, et al. Viruses. 2022 Nov;14(11):2434. PMC9695474, F3
Pathway figure: Porcine Epidemic Diarrhea Virus: An Updated Overview of Virus Epidemiology, Virulence Variation Patterns and Virus–Host Interactions
